MNXR206462: reaction in the MetaNetX namespace

Reaction: pitavastatin-glucuronide (MNXM1583020) [side 1] = pitavastatin-glucuronide (MNXM1583020) [side 2]
Mass and charge balanced. Transport between compartments.

The same reaction in each source database:
- VMH PTVSTGLUCt: pitavastatin-glucuronide [extracellular] => pitavastatin-glucuronide [cytosol]
- VMH PTVSTGLUCtex: pitavastatin-glucuronide [extracellular] => pitavastatin-glucuronide [periplasm]
